Type: protein
Organism: Homo sapiens

Curated causal relations that act on it:
1. Ub:E2 (complex: E2 conjugating enzyme, Ubiquitin) up-regulates the activity of [this protein] by ubiquitination.
  Evidence (PMID 34199813; Homo sapiens): The ubiquitination process is mediated sequentially by three classes of enzymes consisting of a Ub-activating enzyme E1, a Ub-conjugating enzyme E2, and a Ub ligase E3. Ub is first activated by E1 in an adenosine 5′-triphosphate (ATP)-dependent manner t

Regulated entity: RAG1
Identifier: P15918
Protein name: V(D)J recombination-activating protein 1